Curated chemical-gene interactions, Comparative Toxicogenomics Database
Organism: organism not stated

Interactions in context:
- the compound binds to and results in decreased activity of HTR1B protein (PMID 15056481)

Compound: 3-(3-(dimethylamino)propyl)-4-hydroxy-N-(4-(4-pyridinyl)phenyl)benzamide (MeSH C103477)
